A drug

Properties
  Formula: C17H18O2
  Exact mass: 254.1307
  Mol weight: 254.32

Efficacy
  Anti-inflammatory, Aryl hydrocarbon receptor agonist

Diseases
  Plaque psoriasis

Targets
  AHR

Pathways of the targets
  Th17 cell differentiation (hsa04659)

Name of this drug: Tapinarof (JAN/USAN)
KEGG drug D11365
Also called: Vtama (TN)

Classification
  Anatomical Therapeutic Chemical (ATC) classification > D DERMATOLOGICALS > D05 ANTIPSORIATICS > D05A ANTIPSORIATICS FOR TOPICAL USE > D05AX Other antipsoriatics for topical use > D05AX07 Tapinarof
  USP drug classification > Dermatological Agents > Dermatological Agents, Other > Psoriasis Agents > Tapinarof
  Therapeutic category of drugs in Japan > 2  Agents affecting individual organs > 26  Epidermides > 269  Miscellaneous > 2699  Others
  Target-based classification of drugs > Not elsewhere classified > Genetic information processing > Transcription factor > AHR
  New drug approvals in the USA [br08319.html] > New molecular entities and new therapeutic biological products
  New drug approvals in Japan [br08318.html] > Drugs with new active ingredients
  New drug approvals in the USA, Europe and Japan [br08328.html] > Approval dates by FDA, EMA and PMDA

Comment
  Treatment of atopic dermatitis and psoriasis
  Therapeutic category: 2699
  ATC code: D05AX07
  Product: D11365<JP/US>

Cross-references
  CAS: 79338-84-4
  PubChem: 384585343
  ChEBI: 215747
